Pathway figure: Proposed mechanistic model of FOXK1 in gastric cancer
Paper: Forkhead box K1 regulates the malignant behavior of gastric cancer by inhibiting autophagy. Yixuan Wang, et al. Ann Transl Med. 2020 Feb;8(4):107. PMC7049027, SF1
Automatic matches of the figure's words to Homo sapiens gene names (unchecked): FOXK1, PIK3CA, PIK3CG, PIK3R3, PIK3R4, PIK3CB, PIK3CD, PIK3R5, PIK3R6, AKT2, AKT3, AKT1, MTOR

Caption: The proposed mechanistic model of FOXK1 in gastric cancer. FOXK1 activates the PI3K/AKT/mTOR pathway in gastric cancer to inhibit autophagy and promote tumor growth, invasion and metastasis.
